Reaction: ATP + Coenzyme A + 2-Succinylbenzoate <-> Diphosphate + AMP + 2-Succinylbenzoyl-CoA (SABIO-RK)